pathway: Nicotinate and nicotinamide metabolism

ModelSEED model template for Gram-positive bacteria, version 7. Each reaction is followed by the functional roles that bring it into a model.

H2O + NAD <=> H+ + Nicotinamide + ADPribose (rxn00075; gapfilling)
  requires: Nicotine adenine dinucleotide glycohydrolase (NADGH) (EC 3.2.2.5)
H2O + Nicotinamide => NH3 + Niacin (rxn00938; conditional)
  requires: Nicotinamidase (EC 3.5.1.19)
H2O + NADP + Niacin <=> NADPH + H+ + 6-Hydroxynicotinate (rxn01261; conditional)
H2O + O2 + 6-Hydroxynicotinate => H2O2 + 2,6-Dihydroxynicotinate (rxn04998; conditional)
H2O + O2 + 2,6-Dihydroxynicotinate => CO2 + Formate + H+ + Maleamate (rxn07773; gapfilling)
NH3 + Maleate <=> H2O + Maleamate (rxn02523; conditional)
  requires: Maleamate amidohydrolase, NicF (EC 3.5.1.107)
H2O + N-Formyl maleamic acid <=> Formate + H+ + Maleamate (rxn12748; conditional)
  requires: N-formylmaleamate deformylase, NicD (EC 3.5.1.106)
H2O + NAD => AMP + 2 H+ + Nicotinamide ribonucleotide (rxn00076; conditional)
  requires: NADH pyrophosphatase (EC 3.6.1.22) OR NADH pyrophosphatase (EC 3.6.1.22), decaps 5'-NAD modified RNA
ATP + Nicotinamide ribonucleotide => NAD + PPi (rxn00105; conditional)
  requires: Nicotinate-nucleotide adenylyltransferase (EC 2.7.7.18) OR Nicotinamide-nucleotide adenylyltransferase, NadM family (EC 2.7.7.1) OR Nicotinamide-nucleotide adenylyltransferase, NadR family (EC 2.7.7.1) OR Nicotinamide-nucleotide adenylyltransferase (EC 2.7.7.1)
ATP + NAD <=> NADP + ADP + H+ (rxn00077; conditional)
  requires: NAD kinase (EC 2.7.1.23) OR NAD kinase (EC 2.7.1.23) homolog
NAD + NADPH => NADH + NADP (rxn00083; conditional)
  requires: Soluble pyridine nucleotide transhydrogenase (EC 1.6.1.1) OR (NAD(P) transhydrogenase alpha subunit (EC 1.6.1.2) AND NAD(P) transhydrogenase subunit beta (EC 1.6.1.2) AND NAD(P) transhydrogenase C-domain of subunit alpha (EC 1.6.1.2) AND NAD(P) transhydrogenase N-domain of subunit alpha (EC 1.6.1.2))
H2O + NADP => NAD + Phosphate (rxn00088; conditional)
H2O + NADP <=> Nicotinamide + ADPribose 2'-phosphate (rxn00089; conditional)
S-Adenosyl-L-methionine + Nicotinamide <=> S-Adenosyl-homocysteine + 1-Methylnicotinamide (rxn00939; conditional)
H2O + O2 + 1-Methylnicotinamide => H2O2 + H+ + 1-Methyl-4-pyridone-3-carboximide (rxn11592; conditional)
2,3-Dimethylmalate <=> Pyruvate + Propionate (rxn00987; conditional)
2,3-Dimethylmalate <=> H2O + Dimethylmaleic acid (rxn02202; conditional)
Methylitaconate <=> Dimethylmaleic acid (rxn02204; conditional)
H2O + O2 + H+ + (S)-6-Hydroxynicotine => H2O2 + 6-Hydroxypseudooxynicotine (rxn02292; conditional)
O2 + 2 6-Hydroxypseudooxynicotine => 2 2,6-Dihydroxypseudooxynicotine (rxn07345; conditional)
H2O + 2,6-Dihydroxypseudooxynicotine <=> H+ + 2,6-Dihydroxypyridine + 4-Methylaminobutyrate (rxn07346; conditional)
NADH + O2 + H+ + 2,6-Dihydroxypyridine => H2O + NAD + 2,3,6-Trihydroxypyridine (rxn02881; conditional)
O2 + 2,3,6-Trihydroxypyridine => CO2 + H+ + Maleamate (rxn07739; gapfilling)
H2O + O2 + H+ + (R)-6-Hydroxynicotine => H2O2 + 6-Hydroxypseudooxynicotine (rxn04956; conditional)
2 H2O + 1,4,5,6-Tetrahydro-6-oxonicotinate <=> NH3 + 2-Formylglutarate (rxn07774; conditional)
NADH + H+ + 2-Formylglutarate <=> NAD + (S)-2-(Hydroxymethyl)glutarate (rxn07775; conditional)
(S)-2-(Hydroxymethyl)glutarate <=> H2O + 2-Methyleneglutarate (rxn07776; gapfilling)
2-Methyleneglutarate <=> Methylitaconate (rxn02756; conditional)
ATP + NH3 + Deamido-NAD => NAD + PPi + AMP + 2 H+ (rxn00138; conditional)
  requires: NAD synthetase (EC 6.3.1.5)
H2O + ATP + L-Glutamine + Deamido-NAD => NAD + PPi + AMP + L-Glutamate + 2 H+ (rxn00190; conditional)
  requires: Glutamine amidotransferase chain of NAD synthetase
O2 + L-Aspartate => H2O2 + H+ + Iminoaspartate (rxn00338; conditional)
  requires: L-aspartate oxidase (EC 1.4.3.16)
Glycerone-phosphate + Iminoaspartate => 2 H2O + Phosphate + Quinolinate (rxn02988; conditional)
  requires: Quinolinate synthetase (EC 4.1.99.-) OR Quinolinate synthetase (EC 2.5.1.72)
H+ + PRPP + Quinolinate => CO2 + PPi + Nicotinate ribonucleotide (rxn02402; conditional)
  requires: Quinolinate phosphoribosyltransferase [decarboxylating] (EC 2.4.2.19)
H2O + ATP + PRPP + Niacin => ADP + Phosphate + PPi + H+ + Nicotinate ribonucleotide (rxn08981; gapfilling)
  requires: Nicotinate phosphoribosyltransferase (EC 2.4.2.11) AND Nicotinate phosphoribosyltransferase (EC 6.3.4.21)
PPi + Nicotinate ribonucleotide <=> PRPP + Niacin (rxn01265; conditional)
  requires: Nicotinate phosphoribosyltransferase (EC 2.4.2.11) OR Nicotinate phosphoribosyltransferase (EC 6.3.4.21)
S-Adenosyl-L-methionine + Niacin <=> S-Adenosyl-homocysteine + Gynesine (rxn01262; conditional)
H2O + Nicotinamide ribonucleotide <=> H+ + ribose-5-phosphate + Nicotinamide (rxn00940; conditional)
PPi + Nicotinamide ribonucleotide <=> PRPP + Nicotinamide (rxn00941; conditional)
  requires: Nicotinamide phosphoribosyltransferase (EC 2.4.2.12)
Phosphate + N-Ribosylnicotinamide <=> H+ + Nicotinamide + Ribose 1-phosphate (rxn01646; conditional)
  requires: Purine nucleoside phosphorylase (EC 2.4.2.1) OR N-Ribosylnicotinamide phosphorylase (EC 2.4.2.1)
Phosphate + Nicotinate D-ribonucleoside <=> H+ + Niacin + Ribose 1-phosphate (rxn01647; conditional)
  requires: Purine nucleoside phosphorylase (EC 2.4.2.1)
Niacin + 1-Methylpyrrolinium => CO2 + Nicotine (rxn02053; gapfilling)
H2O + N-Ribosylnicotinamide <=> H+ + D-Ribose + Nicotinamide (rxn00942; conditional)
H2O + Nicotinamide ribonucleotide <=> NH3 + Nicotinate ribonucleotide (rxn01669; conditional)
  requires: nicotinamide-nucleotide amidase (EC 3.5.1.42)
ATP + Nicotinate ribonucleotide <=> PPi + Deamido-NAD (rxn02155; conditional)
  requires: Nicotinate-nucleotide adenylyltransferase (EC 2.7.7.18)
H2O + Deamido-NAD <=> AMP + 2 H+ + Nicotinate ribonucleotide (rxn02154; conditional)
H2O + Nicotinate ribonucleotide => Phosphate + Nicotinate D-ribonucleoside (rxn02400; conditional)
  requires: 5'-nucleotidase (EC 3.1.3.5) OR 5-nucleotidase SurE (EC 3.1.3.5) OR Exopolyphosphatase (EC 3.6.1.11)
ADP + H+ + Nicotinate ribonucleotide <=> ATP + Nicotinate D-ribonucleoside (rxn02401; conditional)
H2O + Nicotinamide ribonucleotide => Phosphate + N-Ribosylnicotinamide (rxn01670; conditional)
  requires: 5'-nucleotidase (EC 3.1.3.5) OR NMN phosphatase (EC 3.1.3.5) OR 5-nucleotidase SurE (EC 3.1.3.5)
ATP + N-Ribosylnicotinamide => ADP + H+ + Nicotinamide ribonucleotide (rxn01671; conditional)
  requires: Ribosylnicotinamide kinase (EC 2.7.1.22) OR Ribosylnicotinamide kinase, eukaryotic (EC 2.7.1.22)
NADP + L-Aspartate => NADPH + 2 H+ + Iminoaspartate (rxn05117; conditional)
  requires: L-Aspartate dehydrogenase (EC 1.4.1.21)
NAD + L-Aspartate => NADH + 2 H+ + Iminoaspartate (rxn05119; conditional)
  requires: L-Aspartate dehydrogenase (EC 1.4.1.21)
2 H+ + 6-Hydroxynicotinate + Reducedferredoxin <=> 1,4,5,6-Tetrahydro-6-oxonicotinate + Oxidizedferredoxin (rxn06329; conditional)
2,6-Dihydroxypseudooxynicotine <=> H2O + H+ + 2,6-Dihydroxy-N-methylmyosmine (rxn07737; gapfilling)
H2O + O2 + 1-Methylnicotinamide => H2O2 + H+ + N'-Methyl-2-pyridone-5-carboxamide (rxn11917; conditional)
ATP + Glycine + Niacin => PPi + AMP + 2 H+ + Nicotinurate (rxn11953; gapfilling)
2 O2 + 2 2,3,6-Trihydroxypyridine => 2 H2O2 + 2 H+ + Blue pigment (rxn12015; gapfilling)
NADH + O2 + 2 H+ + 6-Hydroxynicotinate => H2O + NAD + CO2 + 2,5-Dihydroxypyridine (rxn12746; conditional)
  requires: 6-hydroxynicotinate 3-monooxygenase, NicC (EC 1.14.13.114)
O2 + 2,5-Dihydroxypyridine => H+ + N-Formyl maleamic acid (rxn12749; conditional)
  requires: 2,5-dihydroxypyridine 5,6-dioxygenase, NicX (EC 1.13.11.9)